Pathway figure: Proposed mechanistic pathway for HDAC3 in mediating psoriasis
Paper: Inhibition of histone deacetylases 3 attenuates imiquimod-induced psoriatic dermatitis via targeting cGAS-STING signaling in keratinocytes. Chong Zeng, et al. J Transl Med. 2025;23(NA). PMC12128541, F8
Possible Homo sapiens genes, matched automatically to the figure's text: TNF, HDAC3, CGAS

Caption: Proposed mechanistic pathway for HDAC3 in mediating psoriasis. The mechanism model proposes that an ​inflammatory microenvironment induces ​HDAC3 overexpression in keratinocytes, which promotes ​ROS generation and mitochondrial structural/functional damage. This damage releases mtDNA into the cytosol, triggering ​cGAS-STING pathway activation
